Relations of Homo sapiens RPSAP49 in Comparative Toxicogenomics Database, through Pathway Commons

RPSAP49 is affected by chloropicrin [PMID 26352163, 28476498].